iRC1080: Glycolysis / Gluconeogenesis;Alanine and aspartate metabolism
Organism: Chlamydomonas reinhardtii
6 reactions and 10 genes.

reaction | equation | compartment | EC | gene rule | PMID
Pyruvate dehydrogenase (lipoamide), mitochondrial irreversible | H+ + Pyruvate + Thiamine diphosphate → 2-(alpha-Hydroxyethyl)thiamine diphosphate + CO2 | mitochondria | 1.2.4.1, 2.2.1.6, 4.1.1.1 | (CRv4_Au5_s1_g2234_t1 and CRv4_Au5_s7_g14191_t1) or (CRv4_Au5_s1_g2234_t1 and CRv4_Au5_s3_g10466_t1) or (CRv4_Au5_s23_g9893_t1 and CRv4_Au5_s29_g10106_t1) | -
Pyruvate dehydrogenase (lipoamide), mitochondrial irreversible | 2-(alpha-Hydroxyethyl)thiamine diphosphate + Lipoamide C8H15NOS2 → S-Acetyldihydrolipoamide + Thiamine diphosphate | mitochondria | 1.2.4.1 | (CRv4_Au5_s1_g2234_t1 and CRv4_Au5_s7_g14191_t1) or (CRv4_Au5_s1_g2234_t1 and CRv4_Au5_s3_g10466_t1) or (CRv4_Au5_s23_g9893_t1 and CRv4_Au5_s29_g10106_t1) | -
Pyruvate dehydrogenase (dihydrolipoamide acetyltransferase) | S-Acetyldihydrolipoamide + CoA ⇌ Acetyl-CoA + Dihydrolipoamide C8H17NOS2 | mitochondria | 2.3.1.168, 2.3.1.12 | CRv4_Au5_s6_g12446_t1 or CRv4_Au5_s29_g10094_t1 | -
Pyruvate dehydrogenase (lipoamide), chloroplast irreversible | 2-(alpha-Hydroxyethyl)thiamine diphosphate + Lipoamide C8H15NOS2 → S-Acetyldihydrolipoamide + Thiamine diphosphate | chloroplast | 1.2.4.1 | (CRv4_Au5_s2_g8797_t1 and CRv4_Au5_s3_g11028_t1) or (CRv4_Au5_s23_g9893_t1 and CRv4_Au5_s29_g10106_t1) | -
Pyruvate dehydrogenase (dihydrolipoamide acetyltransferase), chloroplast | S-Acetyldihydrolipoamide + CoA ⇌ Acetyl-CoA + Dihydrolipoamide C8H17NOS2 | chloroplast | 2.3.1.168, 2.3.1.12 | CRv4_Au5_s3_g10333_t1 | -
Pyruvate dehydrogenase (acetyl-transferring) | H+ + Pyruvate + Thiamine diphosphate → 2-(alpha-Hydroxyethyl)thiamine diphosphate + CO2 | chloroplast | 1.2.4.1, 2.2.1.6, 4.1.1.1 | (CRv4_Au5_s2_g8797_t1 and CRv4_Au5_s3_g11028_t1) or (CRv4_Au5_s23_g9893_t1 and CRv4_Au5_s29_g10106_t1) | -